Feedback Regulation of RTK Signaling in Development
Feedback Regulation of RTK Signaling in Development. Cynthia L. Neben, et al. Dev Biol. ;447(1):71-89. PMC5920792, Figure 2

FGFR signaling induces expression of the SPRED family, the Sprouty family, SEF, and nuclear DUSPs via transcriptional activation and translation to attenuate RAS/MAPK signaling. (A) Growth factor-activated RTKs induce GRB2-mediated recruitment of SHP2 to signaling complexes. GRB2 redirects activated SHP2 to other signaling proteins that normally inhibit RTK signaling, subsequently acting as a positive regulator. (B) Growth factor-activated RTKs recruit and activate PI3K. The PI3K lipid signaling intermediate is dephosphorylated by PTEN, thereby attenuating PI3K/AKT signaling. (C) SPRED proteins increase RAF recruitment to the plasma membrane and prolongs RAS/RAF complexation, withdrawing RAF from activation by phosphorylation. (D, D’) Sprouty proteins translocate to the plasma membrane where they are phosphorylated. This phosphorylation induces a confirmation change that allows Sprouty proteins to bind and disrupt the GRB2/SOS complex, RAS activation, and RAF activation, thereby attenuating RAS/PI3K and RAS/MAPK signaling. (E) RKIP binds to both RAF1 and MEK to prevent their physical interaction and MEK phosphorylation, thereby attenuating RAS/MAPK signaling. (F) SEF-b suppresses activation at the level of, or downstream from, MEK. (G) DUSP6 dephosphorylates ERK. Dashed lines connecting the human congenital disorder with the protein in the pathway encoded by the causative mutated gene. Syndromes noted in the text and/or . BRRS, Bannayan-Ruvalcaba-Riley syndrome; CFC, cardio-facio-cutaneous syndrome; CS, Costello syndrome; CWS1, Cowden syndrome 1; HH, hypogonadotropic hypogonadism with or without anosmia; LDD, Lhermitte-Duclos disease; LPRD1, LEOPARD syndrome 1; MAS, Macrocephaly/autism syndrome; MC, Metachondromatosis; NFLS, Neurofibromatosis Legius syndrome; NS, Noonan syndrome; PS-like, Proteus-like syndrome; VACTERL, vertebral anomalies, anal atresia, congenital cardiac disease, tracheoesophageal fistula, renal anomalies, radial dysplasia, and other limb defects; GF, growth factor; P, phosphorylation; RTK, receptor tyrosine kinase.

Automatic matches of the figure's words to Homo sapiens gene names (unchecked): CS, GRB2, PTEN, MTOR
